A compound

Properties:
- Formula: C16H19NO2
- Exact mass: 257.1416
- Mol weight: 257.33

Classification:
- Phytochemical compounds > Alkaloids > Alkaloids derived from lysine > Indolizidine alkaloids

This compound is (+)-Elaeocarpine.
KEGG compound C10591

Cross-references:
- CAS: 30891-90-8
- PubChem: 12774
- KNApSAcK: C00002336
- NIKKAJI: J18.156K
